Curated chemical-gene interactions, Comparative Toxicogenomics Database
Organism: Cyprinus carpio

The compound results in increased expression of mRNA:
- HMOX1, HMOX2 (PMID 24706384)
- MT1, MT2 (PMID 11255116)
- MAP1LC3B (PMID 34174664)
- MTF-1 (PMID 19345278)
- SLC30A1A (PMID 16627006)

The compound results in decreased activity of protein:
- ACHE (PMID 16828738)
- CAT (PMID 24706384)

The compound results in increased activity of protein:
- CASP3, CASP9 (PMID 23954723)

The compound results in decreased expression of mRNA:
- MIR25 (PMID 34174664)
- MTF-1 (PMID 19345278)

The compound results in decreased expression of mRNA alternative form:
- MTF-1 (PMID 19345278)

Interactions in context:
- the compound results in increased cleavage of and results in increased activity of CASP3A protein (PMID 24349509)

Effects on cell and tissue processes:
- the compound results in increased apoptotic process, in Kidney (PMID 23954723)
- the compound results in increased autolysosome, in Hepatopancreas (PMID 34174664)
- the compound results in increased autophagosome, in Hepatopancreas (PMID 34174664)
- the compound results in decreased catalase activity, in Hepatopancreas (PMID 34174664)
- [the compound results in decreased catalase activity] which results in decreased activity of CAT protein, in Hepatopancreas (PMID 34174664)
- the compound results in increased cellular lipid catabolic process, in Kidney (PMID 24706384)
- the compound results in decreased glutathione biosynthetic process, in Liver (PMID 24706384)
- the compound results in increased glutathione biosynthetic process, in Kidney (PMID 24706384)
- the compound affects hydrogen peroxide biosynthetic process, in Liver (PMID 24706384)
- the compound results in increased hydrogen peroxide metabolic process, in Hepatopancreas (PMID 34174664)
- [the compound results in increased hydrogen peroxide metabolic process] which results in increased abundance of Hydrogen Peroxide, in Hepatopancreas (PMID 34174664)
- the compound results in increased lipid oxidation, in Hepatopancreas (PMID 34174664)
- [the compound results in increased lipid oxidation] which results in increased abundance of Malondialdehyde, in Hepatopancreas (PMID 34174664)
- the compound results in decreased mitochondrion organization, in Hepatopancreas, Mitochondria (PMID 34174664)
- the compound results in increased positive regulation of apoptotic DNA fragmentation, in Liver (PMID 24349509)
- the compound results in increased positive regulation of apoptotic process, in Liver (PMID 24349509)
- the compound results in decreased superoxide dismutase activity, in Kidney (PMID 24706384)
- the compound results in decreased superoxide dismutase activity, in Hepatopancreas (PMID 34174664)
- the compound results in increased superoxide dismutase activity, in Liver (PMID 24706384)

Compound: Cadmium (MeSH D002104)
